eudesmol biosynthesis (MetaCyc pathway)

3 reactions in ModelSEED biochemistry, ordered through shared intermediates.

1. H2O + Farnesyldiphosphate => PPi + beta-Eudesmol
  (2E,6E)-farnesyl-diphosphate diphosphate-lyase (beta-eudesmol-forming), rxn16367; EC 4.2.3.68
2. H2O + Farnesyldiphosphate => PPi + alpha-Eudesmol
  (2E,6E)-farnesyl-diphosphate diphosphate-lyase (alpha-eudesmol-forming), rxn16630; EC 4.2.3.85
3. H2O + Farnesyldiphosphate => PPi + 10-epi-gamma-Eudesmol
  (2E,6E)-farnesyl-diphosphate diphosphate-lyase (10-epi-gamma-eudesmol-forming), rxn16631; EC 4.2.3.84

Classes: Sesquiterpenoid Biosynthesis; Terpenoid Biosynthesis; Secondary Metabolite Biosynthesis